Reaction: Pyruvate + L-2,4-Diaminobutanoate <-> L-Alanine + L-Aspartate 4-semialdehyde (SABIO-RK)
KEGG Reaction: R02293
MetaNetX Reaction: MNXR107430
Rhea Reaction: 12382
MetaCyc Reaction: 2.6.1.46-RXN

Pseudomonas aeruginosa: diaminobutyrate---pyruvate transaminase (EC 2.6.1.46), pvdH (Q9I168). Source: Functional characterization of an aminotransferase required for pyoverdine siderophore biosynthesis in Pseudomonas aeruginosa PAO1 (PMID 15317763).
  - Pyruvate + L-2,4-Diaminobutanoate => L-Alanine + L-Aspartate 4-semialdehyde; rate law Ping Pong Bi Bi; recombinant; pH 7.5, 25 °C; kcat 1.15 ± 0.026 s^-1, concentration(Pyruvate) 0.002 to 0.02 M, Km(L-2,4-Diaminobutanoate) 0.000291 ± 1.2e-05 M, kcat/Km(Pyruvate) 183 M^-1 s^-1, Km(Pyruvate) 0.006195 ± 0.000196 M, concentration(unknown compound) 0.00029 to 0.0033 mg/ml, kcat/Km(L-2,4-Diaminobutanoate) 3950 M^-1 s^-1, concentration(L-2,4-Diaminobutanoate) 5e-05 to 0.001 M